Equation: teasterone + reduced [NADPH--hemoprotein reductase] + O2 = 7-oxateasterone + oxidized [NADPH--hemoprotein reductase] + H2O + H(+)
Participants:
- teasterone: CHEBI:26863; formula C28H48O4, charge 0; SMILES CC(C)[C@H](C)[C@@H](O)[C@H](O)[C@@H](C)[C@H]1CC[C@H]2[C@@H]3CC(=O)[C@H]4C[C@@H](O)CC[C@]4(C)[C@H]3CC[C@]12C
- reduced [NADPH--hemoprotein reductase]: GENERIC:11964; reactive part FMNH2 (CHEBI:57618)
- O2 [dioxygen]: CHEBI:15379; formula O2, charge 0; SMILES O=O
- 7-oxateasterone [7-oxoteasterone]: CHEBI:188918; formula C28H48O5, charge 0; SMILES CC(C)[C@H](C)[C@@H](O)[C@H](O)[C@@H](C)[C@H]1CC[C@H]2[C@@H]3COC(=O)[C@H]4C[C@@H](O)CC[C@]4(C)[C@H]3CC[C@]12C
- oxidized [NADPH--hemoprotein reductase]: GENERIC:11965; reactive part FMN (CHEBI:58210)
- H2O [water]: CHEBI:15377; formula H2O, charge 0; SMILES O
- H(+) [hydron]: CHEBI:15378; formula H, charge 1; SMILES [H+]
Reaction SMILES (left to right): [H][C@@]12CC(=O)[C@@]3([H])C[C@@H](O)CC[C@]3(C)[C@@]1([H])CC[C@@]1(C)[C@@]2([H])CC[C@]1([H])[C@H](C)[C@@H](O)[C@H](O)[C@@H](C)C(C)C.CC1=C(C)C=C2C(=C1)NC1=C(NC(=O)NC1=O)N2C[C@H](O)[C@H](O)[C@H](O)COP(=O)([O-])[O-].O=O>>[H][C@@]12COC(=O)[C@@]3([H])C[C@@H](O)CC[C@]3(C)[C@@]1([H])CC[C@@]1(C)[C@@]2([H])CC[C@]1([H])[C@H](C)[C@@H](O)[C@H](O)[C@@H](C)C(C)C.CC1=C(C)C=C2C(=C1)/N=C1/C(=O)[N-]C(=O)N=C1N2C[C@H](O)[C@H](O)[C@H](O)COP(=O)([O-])[O-].[H]O[H].[H+]
Status: approved, chemically balanced.

Enzymes curated in Swiss-Prot (1 proteins, 1 organisms):
- Arabidopsis thaliana (Mouse-ear cress): CYP85A2 (Q940V4; physiological direction left-to-right; experimental; PMID:18685225)

Literature: PMID:18685225

Enzyme classification: EC 1.14.14.180, brassinolide synthase
Gene Ontology function: GO:0102734 brassinolide synthase activity
Cross-references: MetaCyc RXN-11537; KEGG R08840
Rhea entry RHEA:70015.
